hs2st1a (ZFIN:ZDB-GENE-070112-2312)
Organism: Danio rerio
Type: Gene Ontology causal activity model

Annotated activities:
- hs2st1a has heparan sulfate sulfotransferase activity [PMID 22357927]
- hs2st1a acts causally upstream of or within epiboly involved in gastrulation with mouth forming second [PMID 22357927]
- hs2st1a acts causally upstream of or within regulation of cell-cell adhesion mediated by cadherin [PMID 22357927]
- hs2st1a acts causally upstream of or within regulation of canonical Wnt signaling pathway [PMID 22357927]